Glycerol degradation via glycerol kinase pathway in Salmonella heidelberg (strain SL476)

Class: Polyol metabolism

Sub-pathway: sn-glycerol 3-phosphate from glycerol
Step 1 of 1: Glycerol kinase, gene glpK (SeHA_C4417), UniProt B4TCM2, EC 2.7.1.30
  glycerol + ATP = sn-glycerol 3-phosphate + ADP + H(+) [RHEA:21644]
  Regulation: Activity of this regulatory enzyme is affected by several metabolites. Allosterically and non-competitively inhibited by fructose 1,6-bisphosphate (FBP) and unphosphorylated phosphocarrier protein EIIA-Glc (III-Glc), an integral component of the bacterial phosphotransferase (PTS) system.
  Evidence for the pathway: by sequence model

Sub-pathway: glycerone phosphate from sn-glycerol 3-phosphate (anaerobic route)
Step 1 of 1: Anaerobic glycerol-3-phosphate dehydrogenase subunit B, gene glpB (SeHA_C2525), UniProt B4TBF2, EC 1.1.5.3
  a quinone + sn-glycerol 3-phosphate = dihydroxyacetone phosphate + a quinol [RHEA:18977]
  Cofactors: FMN
  Evidence for the pathway: by sequence model
